MNXR133969: 8-amino-7-oxononanoate synthase

Reaction: D-alanine (MNXM1105731) + 6-carboxyhexanoyl-CoA (MNXM727687) = CO2 (MNXM13) + D-8-Amino-7-oxononanoate (MNXM167523) + CoA (MNXM727276)
Not balanced or not checked.
Compounds:
- D-alanine (MNXM1105731; chebi:57416), C3H7NO2, charge 0, SMILES C[C@@H]([NH3+])C(=O)[O-]
- 6-carboxyhexanoyl-CoA (MNXM727687; chebi:57360), C28H41N7O19P3S, charge -5, SMILES CC(C)(COP(=O)([O-])OP(=O)([O-])OC[C@H]1O[C@@H](N2C=NC3=C2N=CN=C3N)[C@H](O)[C@@H]1OP(=O)([O-])[O-])[C@@H](O)C(=O)NCCC(=O)NCCSC(=O)CCCCCC(=O)[O-]
- CO2 (MNXM13; chebi:16526), CO2, charge 0, SMILES O=C=O
- D-8-Amino-7-oxononanoate (MNXM167523; sabiorkM:24629)
- CoA (MNXM727276; chebi:57287), C21H32N7O16P3S, charge -4, SMILES CC(C)(COP(=O)([O-])OP(=O)([O-])OC[C@H]1O[C@@H](N2C=NC3=C2N=CN=C3N)[C@H](O)[C@@H]1OP(=O)([O-])[O-])[C@@H](O)C(=O)NCCC(=O)NCCS
EC numbers: 2.3.1.47 (8-amino-7-oxononanoate synthase)

The same reaction in each source database:
- SABIO-RK 9755: D-Alanine + 6-Carboxyhexanoyl-CoA = Coenzyme A + CO2 + D-8-Amino-7-oxononanoate
